MNXR203300: reaction in the MetaNetX namespace

Reaction: reduced [NADPH--hemoprotein reductase] + hancockiamide D + O2 = oxidized [NADPH--hemoprotein reductase] + hancockiamide H + 2 H2O
Not balanced or not checked.
Compounds:
- reduced [NADPH--hemoprotein reductase] (MNXM1090405; rheaG:11964)
- hancockiamide D (MNXM1411845; chebi:231787), C20H27N2O3, charge 1, SMILES COC1=CC(C[C@H]2C[NH2+][C@@H](CC3=CC=CC=C3)CN2)=CC(OC)=C1O
- O2 (MNXM735438; chebi:15379), O2, charge 0, SMILES O=O
- oxidized [NADPH--hemoprotein reductase] (MNXM1090406; rheaG:11965)
- hancockiamide H (MNXM1411849; chebi:231794), C20H25N2O3, charge 1, SMILES COC1=C2OCOC2=CC(C[C@H]2C[NH2+][C@@H](CC3=CC=CC=C3)CN2)=C1
- H2O (WATER; mnx:WATER), H2O, charge 0, SMILES [H]O[H]

The same reaction in each source database:
- Rhea 81131: hancockiamide D + reduced [NADPH--hemoprotein reductase] + O2 = hancockiamide H + oxidized [NADPH--hemoprotein reductase] + 2 H2O + H(+)
